Pathway figure: Comparative Transcriptome Analysis Reveals the Gene Expression and Regulatory Characteristics of Broad-Spectrum Immunity to Leaf Rust in a Wheat–Agropyron cristatum 2P Addition Line
Paper: Comparative Transcriptome Analysis Reveals the Gene Expression and Regulatory Characteristics of Broad-Spectrum Immunity to Leaf Rust in a Wheat–Agropyron cristatum 2P Addition Line. Xiajie Ji, et al. Int J Mol Sci. 2022 Jul;23(13):7370. PMC9266861, F6
Text mining of the figure suggests these Homo sapiens genes: RPS2, RPS5

Caption: Schematic diagram of the plant–pathogen interaction pathway involving DEGs in the addition line II-9-3. Red boxes: proteins encoded by genes of A. cristatum; green boxes: proteins encoded by genes of wheat. Genes from A. cristatum encoding these enzymes as well as their expression are presented in the heatmap.
